RHEA:11260: NAD(P)H oxidase (H2O2-forming)

Enzyme classification: EC 1.6.3.1, NAD(P)H oxidase (H2O2-forming)
Equation: NADPH + O2 + H(+) = H2O2 + NADP(+)
Left side:
- NADPH [NADPH(4−)]: CHEBI:57783; formula C21H26N7O17P3, charge -4; SMILES NC(=O)C1=CN([C@@H]2O[C@H](COP(=O)([O-])OP(=O)([O-])OC[C@H]3O[C@@H](n4cnc5c(N)ncnc54)[C@H](OP(=O)([O-])[O-])[C@@H]3O)[C@@H](O)[C@H]2O)C=CC1
- O2 [dioxygen]: CHEBI:15379; formula O2, charge 0; SMILES O=O
- H(+) [hydron]: CHEBI:15378; formula H, charge 1; SMILES [H+]
Right side:
- H2O2 [hydrogen peroxide]: CHEBI:16240; formula H2O2, charge 0; SMILES OO
- NADP(+) [NADP(3−)]: CHEBI:58349; formula C21H25N7O17P3, charge -3; SMILES NC(=O)c1ccc[n+]([C@@H]2O[C@H](COP(=O)([O-])OP(=O)([O-])OC[C@H]3O[C@@H](n4cnc5c(N)ncnc54)[C@H](OP(=O)([O-])[O-])[C@@H]3O)[C@@H](O)[C@H]2O)c1
Reaction SMILES (left to right): NC(=O)C1=CN([C@@H]2O[C@H](COP(=O)([O-])OP(=O)([O-])OC[C@H]3O[C@@H](N4C=NC5=C4N=CN=C5N)[C@H](OP(=O)([O-])[O-])[C@@H]3O)[C@@H](O)[C@H]2O)C=CC1.O=O.[H+]>>[H]OO[H].NC(=O)C1=CC=C[N+]([C@@H]2O[C@H](COP(=O)([O-])OP(=O)([O-])OC[C@H]3O[C@@H](N4C=NC5=C4N=CN=C5N)[C@H](OP(=O)([O-])[O-])[C@@H]3O)[C@@H](O)[C@H]2O)=C1
Status: approved, chemically balanced.
Gene Ontology function: GO:0016174 NAD(P)H oxidase H2O2-forming activity
Cross-references: Reactome R-HSA-5693681.4; Reactome R-HSA-8865107.2; Reactome R-HSA-9698758.2; MetaCyc RXN-10745; KEGG R07172

Enzymes curated in Swiss-Prot (32 proteins, 13 organisms):
- Canis lupus familiaris (Dog) (Canis familiaris): DUOX1, Dual oxidase 1 (Q9MZF4; experimental; PMID:11822874)
- Drosophila melanogaster (Fruit fly): Pyroxd1, tRNA ligase complex-associated NAD(P)H dehydrogenase PYROXD1 (Q9VIP2; by similarity); Duox, Dual oxidase (Q9VQH2; experimental; PMID:16272120)
- Homo sapiens (Human): FMO5, Flavin-containing monooxygenase 5 (P49326; physiological direction left-to-right; experimental; PMID:26771671); MICAL1, [F-actin]-monooxygenase MICAL1 (Q8TDZ2; experimental; PMID:21864500, PMID:26845023, PMID:29343822); PYROXD1, tRNA ligase complex-associated NAD(P)H dehydrogenase PYROXD1 (Q8WU10; experimental; PMID:33930333, PMID:40069351); NOX4, NADPH oxidase 4 (Q9NPH5; experimental; PMID:14966267, PMID:15356101, PMID:15927447, PMID:21343298, PMID:25062272); DUOX2, Dual oxidase 2 (Q9NRD8; experimental; PMID:15972824); DUOX1, Dual oxidase 1 (Q9NRD9; experimental; PMID:15972824)
- Sus scrofa (Pig): DUOX2, Dual oxidase 2 (Q8HZK2; experimental; PMID:15972824); DUOX1, Dual oxidase 1 (Q8HZK3; by similarity)
- Bos taurus (Bovine): PYROXD1, tRNA ligase complex-associated NAD(P)H dehydrogenase PYROXD1 (A7YVH9; by similarity); MICAL1, [F-actin]-monooxygenase MICAL1 (F1MH07; by similarity)
- Caenorhabditis elegans: bli-3, Dual oxidase 1 (O61213; by similarity)
- Cavia porcellus (Guinea pig): FMO5, Flavin-containing monooxygenase 5 (P49109; physiological direction left-to-right; by similarity)
- Danio rerio (Zebrafish) (Brachydanio rerio): mical1, [F-actin]-monooxygenase mical1 (E7F9T0; by similarity); pyroxd1, tRNA ligase complex-associated NAD(P)H dehydrogenase PYROXD1 (Q6PBT5; by similarity)
- Dictyostelium discoideum (Social amoeba): pyroxd1, tRNA ligase complex-associated NAD(P)H dehydrogenase PYROXD1 (Q54H36; by similarity)
- Mus musculus (Mouse): Duox1, Dual oxidase 1 (A2AQ92; by similarity); Fmo5, Flavin-containing monooxygenase 5 (P97872; physiological direction left-to-right; by similarity); Pyroxd1, tRNA ligase complex-associated NAD(P)H dehydrogenase PYROXD1 (Q3TMV7; by similarity); Mical1, [F-actin]-monooxygenase MICAL1 (Q8VDP3; by similarity); Nox4, NADPH oxidase 4 (Q9JHI8; by similarity)
- Oryctolagus cuniculus (Rabbit): FMO5, Flavin-containing monooxygenase 5 (Q04799; physiological direction left-to-right; by similarity)
- Pongo abelii (Sumatran orangutan) (Pongo pygmaeus abelii): NOX4, NADPH oxidase 4 (Q5R5C5; by similarity); PYROXD1, tRNA ligase complex-associated NAD(P)H dehydrogenase PYROXD1 (Q5REJ2; by similarity)
- Rattus norvegicus (Rat): Mical1, [F-actin]-monooxygenase MICAL1 (D3ZBP4; by similarity); Pyroxd1, tRNA ligase complex-associated NAD(P)H dehydrogenase PYROXD1 (Q68FS6; by similarity); Duox1, Dual oxidase 1 (Q8CIY2; by similarity); Fmo5, Flavin-containing monooxygenase 5 (Q8K4C0; physiological direction left-to-right; by similarity); Nox4, NADPH oxidase 4 (Q924V1; by similarity); Duox2, Dual oxidase 2 (Q9ES45; by similarity)

Literature: PMID:10401672, PMID:10601291, PMID:1995628, PMID:12110737, PMID:10806195, PMID:11822874
